Enzymatic degradation of dopamine by COMT

Organism: Homo sapiens
Source: Reactome R-HSA-379397; GO: dopamine catabolic process (GO:0042420)

Dopamine once taken up by the dopamine transporter from the extracellular space into the cytosol is metabolized in a two step reaction to homovanillic acid.The first reaction is catalyzed by catecholamine o-methyl transferase and the subsequent reaction is catalyzed by monoamine oxidase A.
References, PMID: 17185601

Parent pathway: Clearance of dopamine

Steps (the source gives no order; links and order are inferred where one step's product is used by another):

Reaction 1: COMT binds COMT Inhibitors
COMT inhibitors [extracellular region] + COMT [plasma membrane] -> COMT:COMT inhibitors [plasma membrane]
Catechol-O-methyltransferase (COMT) is one of several enzymes that degrade catecholamines (such as dopamine, epinephrine, and norepinephrine) and various substances having a catechol structure. COMT inhibitors such as entacapone, tolcapone and opicapone are used in the treatment of Parkinson's disease.
Where:
  COMT inhibitors = any of OR-611, tolcapone, opicapone
  OR-611 = entacapone [Guide to Pharmacology:6647]
  tolcapone = tolcapone [Guide to Pharmacology:6646]
  opicapone = opicapone [Guide to Pharmacology:8988]
  COMT:COMT inhibitors = complex of COMT inhibitors, COMT
References, PMID: 24847974, 7703232
Next: step 2

Reaction 2: COMT transfers Met to DA to form 3MT
DA + SAM -> 3MT + SAH
Compartment: cytosol
Catalysed by: COMT [plasma membrane], methyltransferase activity (EC 2.1.1)
Inhibited by: COMT:COMT inhibitors [plasma membrane]
Dopamine (DA) in the cytosol is methylated to 3-methoxytyramine (3MT) by catecholamine O-methyltransferase (COMT), which uses s-adenosylmethionine (AdoMet) as a methyl group donor (Männistö & Kaakkola 1991, Westerink & Spaan 1989).
Where:
  DA = dopaminium(1+)
  SAM = S-adenosyl-L-methionine zwitterion
  3MT = 3-methoxytyramine
  SAH = S-adenosyl-L-homocysteine zwitterion
References, PMID: 10581325, 20976142, 7057187
Next: step 4

Reaction 3: LRTOMT transfers Met to DA, forming 3MT
DA + SAM -> 3MT + SAH
Compartment: cytosol
Catalysed by: LRTOMT [plasma membrane], catechol O-methyltransferase activity (EC 2.1.1.6)
Transmembrane O-methyltransferase (LRTOMT aka COMT2) catalyses the O-methylation of catecholamine neurotransmitters, thereby inactivating them (Du et al. 2008). LRTOMT is highly expressed in sensory hair cells of the inner ear. Defects in LRTOMT can cause autosomal recessive deafness 63 (DFNB63), a form of non-syndromic sensorineural hearing loss (Ahmed et al. 2008, Du et al. 2008). In this example, dopamine (DA) is O-methylated using S-adenosyl-L-methionine (AdoMet) as the methyl donor to form 3-methyltyramine (3MT) and S-adenosyl-L-homocysteine (AdoHcy).
References, PMID: 18953341, 18794526
Next: step 4

Reaction 4: MAOA:FAD deaminates 3MT to HVA
O2 + 3MT + H2O -> NH3 + HVA + H2O2
Compartment: cytosol
Catalysed by: MAOA:FAD [mitochondrial outer membrane], primary methylamine oxidase activity (EC 1.4.3.21)
3-methoxytyramine (3MT) generated by COMT after methylation of dopamine is oxidized into homovanillic acid (HVA) by monoamine oxidase A (MAOA), bound to its cofactor FAD (Guldberg et al. 1997).
Where:
  HVA = homovanillic acid
  MAOA:FAD = complex of MAOA, FAD(3-)
References, PMID: 8515683, 4398930

Participating genes (3): COMT, LRTOMT, MAOA